LOC100137827 protein (gene LOC100137827, UniProt A7E391, BMDBP02363)

Organism: Bos taurus
Type: enzyme
General function: Cell cycle control, cell division, chromosome partitioning

Associated metabolites:
Zinc